FAD (cpd00015) in ModelSEED biochemistry

formula C27H31N9O15P2, charge -2, mass 783.0; SMILES Cc1cc2nc3c(=O)[nH]c(=O)nc-3n(C[C@H](O)[C@H](O)[C@H](O)COP(=O)([O-])OP(=O)([O-])OC[C@H]3O[C@@H]([n+]4c[n-]c5c(N)ncnc54)[C@H](O)[C@@H]3O)c2cc1C; InChIKey IMGVNJNCCGXBHD-UYBVJOGSSA-L

Synonyms: FAD trianion; Flavin adenine dinucleotide; Flavin adenine dinucleotide oxidized; Flavin_adenine_dinucleotide; Flavinadeninedinucleotideoxidized; flavin adenine dinucleotide; flavin adenine dinucleotide oxidized; flavitan

KEGG C00016; MetaCyc FAD; ChEBI 57692; BiGG fad

Formed in:
- ATP + FMN + H+ <=> PPi + FAD (rxn00122, EC 2.7.7.2)
- Fumarate + FADH2 => FAD + Succinate (rxn00288, EC 1.3.99.1)
- Glycerone-phosphate + FADH2 => FAD + Glycerol-3-phosphate (rxn00616, EC 1.1.5.3, 1.1.99.5)
- Acrylyl-CoA + FADH2 => FAD + Propionyl-CoA (rxn00673, EC 1.3.99.3)
- Crotonyl-CoA + FADH2 => FAD + Butyryl-CoA (rxn00872, EC 1.3.3.6, 1.3.8.1)
- 5-10-Methylenetetrahydrofolate + FADH2 <=> FAD + 5-Methyltetrahydrofolate (rxn00909, EC 1.5.1.20, 1.7.99.5)
- Oxaloacetate + FADH2 => FAD + L-Malate (rxn00935, EC 1.1.5.4)
- FADH2 + (2E)-Hexadecenoyl-CoA => FAD + Palmitoyl-CoA (rxn00946, EC 1.3.3.6, 1.3.8.9)
- H+ + delta1-Piperideine-6-L-carboxylate + FADH2 => FAD + L-Pipecolate (rxn01581, EC 1.5.99.3)
- CO2 + Crotonyl-CoA + FADH2 => FAD + H+ + Glutaryl-CoA (rxn01802, EC 1.3.99.7)
- H+ + (CH3)3NO + FADH2 => H2O + FAD + (CH3)3N (rxn01862, EC 1.6.6.9)
- FADH2 + Methacrylyl-CoA => FAD + Isobutyryl-CoA (rxn01924, EC 1.3.8.-)
- Sphingoid + FADH2 => FAD + Sphinganine (rxn02135, EC 1.3.99.-)
- FADH2 + Tiglyl-CoA => FAD + 2-Methylbutyryl-CoA (rxn02270, EC 1.3.99.12)
- H+ + FADH2 + 3-Hydroxy-L-1-pyrroline-5-carboxylate => FAD + trans-4-Hydroxy-L-proline (rxn02359, EC 1.5.-.-)
- FADH2 + (2E)-Octenoyl-CoA => FAD + Octanoyl-CoA (rxn02679, EC 1.3.3.6, 1.3.99.-)
- FADH2 + (2E)-Dodecenoyl-CoA => FAD + Lauroyl-CoA (rxn02720, EC 1.3.3.6, 1.3.99.-)
- FADH2 + Chenodiol => H2O + FAD + Lithocholate (rxn02797, EC 1.17.99.5)
- FADH2 + (2E)-Tetradecenoyl-CoA => FAD + Myristoyl-CoA (rxn02803, EC 1.3.3.6, 1.3.99.-)
- FADH2 + 3-Ketosphingosine => FAD + 3-Dehydrosphinganine (rxn02863)
- FADH2 + Dimethylacryloyl-CoA => FAD + Isovaleryl-CoA (rxn02866, EC 1.3.8.4, 1.3.99.10)
- FADH2 + 3alpha,7alpha-Dihydroxy-5beta-cholest-24-enoyl-CoA => FAD + 3alpha,7alpha-Dihydroxy-5beta-cholestanoyl-CoA (rxn03129, EC 1.3.99.-)
- FADH2 + 3alpha,7alpha,12alpha-Trihydroxy-5beta-cholest-24-enoyl-CoA => FAD + 3alpha,7alpha,12alpha-Trihydroxy-5beta-cholestanoyl-CoA (rxn03148, EC 1.3.99.-)
- FADH2 + (2E)-Hexenoyl-CoA => FAD + Hexanoyl-CoA (rxn03251, EC 1.3.3.6, 1.3.8.1)
- FADH2 + (2E)-Decenoyl-CoA => FAD + Decanoyl-CoA (rxn03253, EC 1.3.3.6, 1.3.99.-)
- H2O + NADP + Styrene oxide => NADPH + O2 + FAD + H+ + Styrene (rxn03784, EC 1.14.13.-)
- 5-10-Methylenetetrahydrofolate + dUMP + FADH2 => FAD + Tetrahydrofolate + dTMP (rxn04464, EC 2.1.1.148)
- FADH2 + 5-Carboxy-2-pentenoyl-CoA => FAD + Adipyl-CoA (rxn04752, EC 1.3.99.-)
- Cholate + FADH2 => H2O + FAD + Deoxycholate (rxn04997, EC 1.17.99.5)
- FADH2 + Iminoaspartate => FAD + L-Aspartate (rxn05227)
- FADH2 + Menaquinone 7 <=> FAD + mql7 (rxn05749)
- 3 O2 + FADH2 + Hemoglobin <=> 3 H2O + FAD + CO + Biliverdin + Fe+3 + Globin (rxn06455, EC 1.14.99.3)
- 5-10-Methylenetetrahydrofolate + FADH2 + tRNA UpsiC <=> FAD + Tetrahydrofolate + tRNA TpsiC (rxn06459, EC 2.1.1.74)
- FADH2 => FAD + 2 H+ (rxn07077, EC 1.1.99.13)
- FADH2 + trans-2-Enoyl-OPC8-CoA => FAD + OPC8-CoA (rxn07678, EC 1.3.3.6)
- FADH2 + trans-2-Enoyl-OPC6-CoA => FAD + OPC6-CoA (rxn07682, EC 1.3.3.6)
- FADH2 + trans-2-Enoyl-OPC4-CoA => FAD + OPC4-CoA (rxn07686, EC 1.3.3.6)
- FADH2 + (2E,6Z,9Z,12Z,15Z,18Z,21Z)-Tetracosahepta-2,6,9,12,15,18,21-enoyl- CoA => FAD + (6Z,9Z,12Z,15Z,18Z,21Z)-Tetracosahexaenoyl-CoA (rxn07724, EC 1.3.3.6)
- FADH2 + (2E,6Z,9Z,12Z,15Z,18Z)-Tetracosahexa-2,6,9,12,15,18-enoyl-CoA => FAD + (6Z,9Z,12Z,15Z,18Z)-Tetracosapentaenoyl-CoA (rxn07740, EC 1.3.3.6)
- FADH2 + (2E)-5-Methylhexa-2,4-dienoyl-CoA => FAD + 5-Methylhex-4-enoyl-CoA (rxn07881, EC 1.3.99.-)
- FADH2 + (2E)-Octadecenoyl-CoA => FAD + strcoa (rxn08053, EC 1.3.99.3)
- FADH2 + 2 Aerobactin <=> FAD + 2 H+ + 2 Fe+2 + 2 aerobactin minus Fe3 (rxn08145)
- FADH2 + 2 coprogen => FAD + 2 H+ + 2 Fe+2 + 2 coprogen unloaded (no Fe(III)) (rxn08247)
- FADH2 + 2 Fe(III)hydroxamate <=> FAD + 2 H+ + 2 Fe+2 + 2 Fe(III)hydoxamate, unloaded (rxn08485)
- FADH2 + 2 Fe+3 => FAD + 2 H+ + 2 Fe+2 (rxn08491)
- 4 H+ + FADH2 + 2 Ferrichrome => FAD + 2 Fe+2 + 2 Ferrichrome minus Fe(III) (rxn08495)
- FADH2 + 2 Fe-enterochlin => FAD + 2 H+ + 2 Enterobactin + 2 Fe+2 (rxn08503)
- 4 H+ + FADH2 + 2 Ferroxamine <=> FAD + 2 Fe+2 + 2 ferroxamine minus Fe(3) (rxn08511)
- H+ + FADH2 + 1-Pyrroline-5-carboxylate => FAD + L-Proline (rxn09188, EC 1.5.99.8)
- FADH2 [inside] + Iminoaspartate [outside] => FAD [inside] + L-Aspartate [outside] (rxn09483)
- FADH2 + Ubiquinone-6 => FAD + Ubiquinol-6 (rxn09522)
- Fumarate [outside] + FADH2 [inside] => FAD [inside] + Succinate [outside] (rxn09753)
- FAD [inside] + FMN [outside] <=> FAD [outside] + FMN [inside] (rxn09755)
- NADH + H+ + Acetoacetyl-CoA + FADH2 => H2O + NAD + FAD + Butyryl-CoA (rxn10074)
- 7 NADH + PPi + AMP + 8 Acetyl-CoA + 7 H+ + 7 FADH2 => 7 H2O + ATP + 7 NAD + 8 CoA + 7 FAD + Palmitate (rxn10104)
- 8 NADH + PPi + AMP + 9 Acetyl-CoA + 8 H+ + 8 FADH2 => 8 H2O + ATP + 8 NAD + 9 CoA + 8 FAD + ocdca (rxn10106)
- FADH2 + Ubiquinone-8 => FAD + Ubiquinol-8 (rxn10126)
- FADH2 + Menaquinone6 <=> FAD + Menaquinol6 (rxn10981)
- 2 H+ [outside] + FADH2 [inside] + mql7 [inside] <=> FAD [inside] + 2 H+ [inside] + Menaquinol [inside] (rxn11093)
- Glyoxalate + FADH2 => FAD + Glycolate (rxn11933, EC 1.1.99.14)
- APS + FADH2 => FAD + AMP + H+ + Sulfite (rxn11934, EC 1.8.99.2)
- FADH2 + Q <=> FAD + QH2 (rxn12212)
- FADH2 + 6-Carboxyhex-2-enoyl-CoA => FAD + Pimeloyl-CoA (rxn12249)
- FADH2 + Glutaconyl-1-CoA => FAD + Glutaryl-CoA (rxn12264)
- Pyruvate + FADH2 => FAD + D-Lactate (rxn12293)
- Glycerone-phosphate [outside] + FADH2 [inside] => FAD [inside] + Glycerol-3-phosphate [outside] (rxn12986)
- FADH2 + Ubiquinone-9 => FAD + Ubiquinol-6 (rxn13083)
- L-Glutamate5-semialdehyde + FADH2 => H2O + FAD + L-Proline (rxn13895)
- 4-Aminobutanal + 1,3-Propanediamine + FADH2 => H2O + FAD + Spermidine (rxn13906)
- FADH2 + Q <=> FAD + Ubiquinol-8 (rxn13907)
- O2 + FADH2 + 2-heptyl-4-quinolone <=> H2O + FAD + 2-heptyl-3-hydroxy-4-quinolone (rxn13925)
- 2-Oxoglutarate + FADH2 => FAD + (R)-2-Hydroxyglutarate (rxn15407, EC 1.1.99.2)
- 2-Oxoglutarate + FADH2 => FAD + (S)-2-Hydroxyglutarate (rxn15408, EC 1.1.99.2)
- FADH2 + 3alpha,7alpha,12alpha-Trihydroxy-5beta-cholest-24-enoyl-CoA => FAD + (25R)-3alpha,7alpha,12alpha-Trihydroxy-5beta-cholestan-26-oyl-CoA (rxn15479, EC 1.3.99.-)
- FADH2 + 3alpha,7alpha,12alpha-Trihydroxy-5beta-cholest-24-enoyl-CoA => FAD + (25S)-3alpha,7alpha,12alpha-Trihydroxy-5beta-cholestan-26-oyl-CoA (rxn15480, EC 1.3.99.-)
- O2 + Anthranilate + FADH2 => H2O + FAD + 3-Hydroxyanthranilate (rxn16359, EC 1.14.14.8)
- O2 + L-Tryptophan + H+ + Cl- + FADH2 => 2 H2O + FAD + 7-Chloro-L-tryptophan (rxn16414, EC 1.14.14.7, 1.14.19.9)
- 4 FADH2 + 4,4'-Diapolycopene => 4 FAD + Dehydrosqualene (rxn16536, EC 1.3.8.2)
- FADH2 + 4,4'-Diapophytofluene => FAD + Dehydrosqualene (rxn16565, EC 1.3.8.2)
- FADH2 + 4,4'-Diapo-zeta-carotene => FAD + 4,4'-Diapophytofluene (rxn16592, EC 1.3.8.2)
- FADH2 + 4,4'-Diaponeurosporene => FAD + 4,4'-Diapo-zeta-carotene (rxn16593, EC 1.3.8.2)
- FADH2 + 4,4'-Diapolycopene => FAD + 4,4'-Diaponeurosporene (rxn16594, EC 1.3.8.2)
- 5-10-Methylenetetrahydrofolate + FADH2 + tRNA-with-uridine-54 <=> FAD + Tetrahydrofolate + tRNA-with-ribothymidine-54 (rxn17435, EC 2.1.1.74)
- O2 + 2 H+ + FADH2 + 2,4,6-Trichlorophenol => H2O + FAD + Cl- + 2,6-Dichlorohydroquinone (rxn20840)
- O2 + H+ + FADH2 + 2,6-Dichlorohydroquinone => H2O + FAD + Cl- + 6-Chlorohydroxyquinol (rxn20841)
- O2 + H+ + FADH2 + 2,4,5-Trichlorophenol => H2O + FAD + Cl- + 2,5-Dichlorohydroquinone (rxn20878, EC 1.14.14.-)
- O2 + FADH2 + 2,5-DCHQ => H2O + FAD + 2 H+ + Cl- + 5-chlorohydroxyquinone (rxn20879, EC 1.14.14.-)
- NADPH + 4-Coumaroyl-CoA + FADH2 => NADP + FAD + H+ + 4-hydroxydihydrocinnamoyl-CoA (rxn21850)
- FADH2 + 2,5-Dichlorohydroquinone => FAD + 2 H+ + 2,5-DCHQ (rxn22770)
- H+ + FADH2 + 5-chlorohydroxyquinone => FAD + 5-Chloro-1,2,4-trihydroxybenzene (rxn22771)
- FADH2 + methylthioacryloyl-CoA => FAD + 3-S-methylthiopropionyl-CoA (rxn23010, EC 1.3.8.-)
- O2 + FADH2 + Styrene => H2O + FAD + (S)-2-phenyloxirane (rxn23163, EC 1.14.14.11)
- Adenine + FADH2 + 3-Methylbut-2-enal => H2O + FAD + N6-Dimethylallyladenine (rxn23963, EC 1.5.99.-, 1.5.99.12)
- Adenosine + FADH2 + 3-Methylbut-2-enal => H2O + FAD + Isopentenyl adenosine (rxn23966, EC 1.5.99.12)
- Adenine + FADH2 + 3-methyl-4-trans-hydroxy-2-butenal => H2O + FAD + Zeatin (rxn23967, EC 1.5.99.12)
- Adenine + FADH2 + 3-methyl-4-cis-hydroxy-2-butenal => H2O + FAD + cis-Zeatin (rxn23970, EC 1.5.99.12)
- Adenosine + FADH2 + 3-methyl-4-trans-hydroxy-2-butenal => H2O + FAD + trans-Zeatin riboside (rxn23971, EC 1.5.99.12)
- O2 + 4-Hydroxyphenylacetate + FADH2 => H2O + FAD + Homoprotocatechuate (rxn24966, EC 1.14.14.9)
- FAD [outside] <=> FAD [inside] (rxn29783)
- H+ + FADH2 + 3-Hydroxy-L-1-pyrroline-5-carboxylate => FAD + 4-hydroxy-L-proline (rxn30702)
- Adenosine + FADH2 + 3-Methylbut-2-enal => FAD + Indolepyruvate (rxn30845)
- 0.5 O2 + 1.5 ADP + 1.5 Phosphate + FADH2 => H2O + 1.5 ATP + FAD (rxn31331)
- H2O + NADP + FADH2 + Styrene oxide => NADPH + O2 + 3 ADP + FAD + Styrene (rxn31705, EC 1.14.13.-)
- FADH2 + OPC6-trans-2-enoyl-CoA => FAD + OPC6-CoA (rxn31879, EC 1.3.3.6)
- FADH2 + OPC8-trans-2-enoyl-CoA => FAD + OPC8-CoA (rxn32032, EC 1.3.3.6)
- FADH2 + OPC4-trans-2-enoyl-CoA => FAD + OPC4-CoA (rxn32146, EC 1.3.3.6)
- FADH2 + 7-Dehydrodesmosterol <=> FAD + Desmosterol (rxn34599)
- FADH2 + Electron transfer flavoprotein oxidized <=> FAD + 3 H+ + Electron transfer flavoprotein reduced (rxn34657)
- O2 + H+ + Cl- + FADH2 + 4-Dedimethylamino-4-oxo-anhydrotetracycline => 2 H2O + FAD + 4-Dedimethylamine-4-oxo-anhydro-7-Cl-tetracycline (rxn39500)
- O2 + FADH2 + 2-Naphthoic acid => H2O + FAD + 1-Hydroxy-2-naphthoate (rxn39782)
- 3 FADH2 + 4,4'-Diaponeurosporene => 3 FAD + Dehydrosqualene (rxn39847, EC 1.3.8.o)
- O2 + FADH2 + (3S)-3-Amino-3-(3-chloro-4-hydroxyphenyl)propanoyl-[peptidyl-carrier protein SgcC2] <=> H2O + FAD + 3-Amino-3-(5-chloro-3,4-dihydroxyphenyl)propanoyl-[pcp] (rxn40465, EC 1.14.14.15)
- O2 + FADH2 + 2,3,5-trichloro-6-hydroxypyridine => H2O + FAD + Cl- + 3,6-dichloropyridine-2,5-dione (rxn40884)
- O2 + H+ + HBr + FADH2 + Bmp1-monobromopyrrole-2-carboxylate <=> 2 H2O + FAD + Bmp1-dibromopyrrole-2-carboxylate (rxn40968)
- FADH2 + NAD-P-OR-NOP <=> FAD + H+ + NADH-P-OR-NOP (rxn41304, EC 1.5.1.45)
- O2 + FADH2 + Isobutylamine => H2O + FAD + H+ + N-(2-methylpropyl)hydroxylamine (rxn41338, EC 1.14.14.30)
- H2O + O2 + FADH2 + 2,3,5-trichloro-6-hydroxypyridine => FAD + 3 H+ + 3 Cl- + 3,6-dihydroxypyridine-2,5-dione (rxn41633)
- O2 + 4-Coumarate + FADH2 => H2O + FAD + Caffeate (rxn41760)
- O2 + FADH2 + Resorcin => H2O + FAD + Hydroxyquinol (rxn42158, EC 1.14.14.27)
- O2 + L-Tryptophan + H+ + Cl- + FADH2 => 2 H2O + FAD + 5-chloro-L-tryptophan (rxn42431, EC 1.14.19.58)
- O2 + H+ + Cl- + D-Tryptophan + FADH2 => 2 H2O + FAD + 6-chloro-D-tryptophan (rxn42532, EC 1.14.19.59)
- O2 + FADH2 + (3Z,5S,6E,8E,10E)-1-aminododeca-3,6,8,10-tetraen-5-ol => H2O + FAD + (1E,3S,4Z)-7-amino-1-{3-[(1E)-prop-1-en-1-yl]oxiran-2-yl}hepta-1,4-dien-3-ol (rxn43047)
- O2 + 2 FADH2 + 2,6-Dichlorohydroquinone => H2O + 2 FAD + H+ + Cl- + 6-Chlorohydroxyquinol (rxn43095)
- O2 + H+ + HBr + FADH2 + Bmp1-dibromopyrrole-2-carboxylate <=> 2 H2O + FAD + Bmp1-tribromopyrrole-2-carboxylate (rxn43226)
- O2 + H+ + Cl- + FADH2 + 2-chloro-6-(1H-pyrrol-3-yl)aniline => 2 H2O + FAD + 3-chloro-4-(2-amino-3-chlorophenyl)pyrrole (rxn43285)
- FADH2 + hydroxysqualene => H2O + FAD + Supraene (rxn43624, EC 1.17.8.1)
- FADH2 + 16S-rRNA-uracil1498 + METHYLENE-THF-GLU-N <=> FAD + THF-GLU-N + tRNA-containing-5Me-uridine54 (rxn44298, EC 2.1.1.74)
- O2 + H+ + Cl- + FADH2 + SgcC2-beta-tyrosine <=> 2 H2O + FAD + SgcC2-3-chloro-beta-tyrosine (rxn44394)
- O2 + H+ + Cl- + FADH2 + PltL-pyrrole-2-carboxylate <=> 2 H2O + FAD + PltL-Cl-pyrrole-2-carboxylate (rxn44434)
- O2 + FADH2 + Tyrosol => H2O + FAD + 3-hydroxytyrosol (rxn44674)
- O2 + FADH2 + SgcC2-3-chloro-beta-tyrosine <=> H2O + FAD + SgcC2-3-chloro-5-hydroxy-beta-tyrosine (rxn45125, EC 1.14.14.15)
- O2 + FADH2 + (1E,3S,4Z)-7-amino-1-{3-[(1E)-prop-1-en-1-yl]oxiran-2-yl}hepta-1,4-dien-3-ol => H2O + FAD + (1S,2Z)-5-amino-1-(3-{3-[(1E)-prop-1-en-1-yl]oxiran-2-yl}oxiran-2-yl)pent-2-en-1-ol (rxn45591)
- O2 + H+ + Cl- + FADH2 + PltL-Cl-pyrrole-2-carboxylate <=> 2 H2O + FAD + PltL-Cl2-pyrrole-2-carboxylate (rxn45756)
- O2 + H+ + HBr + FADH2 + Bmp1-pyrrole-2-carboxylate <=> 2 H2O + FAD + Bmp1-monobromopyrrole-2-carboxylate (rxn45851)
- O2 + L-Tryptophan + H+ + Cl- + FADH2 => 2 H2O + FAD + 6-chloro-L-tryptophan (rxn45898)
- O2 + Cl- + FADH2 + Griseophenone C => 2 H2O + FAD + Griseophenone B (rxn46601)
- 3 O2 + 3 H+ + 3 HBr + 3 FADH2 + Bmp1-pyrrole-2-carboxylate <=> 6 H2O + 3 FAD + Bmp1-tribromopyrrole-2-carboxylate (rxn47162, EC 1.14.19.57)
- O2 + H+ + Cl- + FADH2 + 8-Demethylnovobiocic acid => 2 H2O + FAD + Chlorobiocic acid (rxn47405)
- O2 + Cl- + FADH2 + Tetracycline => 2 H2O + FAD + Chlortetracycline (rxn47665, EC 1.14.19.49)
- O2 + Anthranilate + FADH2 => H2O + FAD + H+ (rxn47943, EC 1.14.14.8)
- O2 + FADH2 + 7-hydroxy-3-isocyanochromen-2-one => H2O + FAD + 6,7-dihydroxy-3-isocyanochromen-2-one (rxn47984)
- O2 + H+ + Cl- + FADH2 + melleolide F => 2 H2O + FAD + 6'-chloromelleolide F (rxn47999)
- O2 + L-Tyrosine + FADH2 => H2O + FAD + L-Dopa (rxn48031)
- O2 + 2 FADH2 + 2,4,6-Trichlorophenol => H2O + 2 FAD + Cl- + 2,6-Dichlorohydroquinone (rxn48105)
- O2 + Phenol + FADH2 => H2O + FAD + Catechol (rxn48197, EC 1.14.14.20)
- O2 + H+ + Cl- + FADH2 + 7-Chloro-L-tryptophan => 2 H2O + FAD + 6,7-dichloro-L-tryptophan (rxn48205, EC 1.14.19.60)
- 2 O2 + 2 H+ + 2 Cl- + 2 FADH2 + PltL-pyrrole-2-carboxylate <=> 4 H2O + 2 FAD + PltL-Cl2-pyrrole-2-carboxylate (rxn48303, EC 1.14.19.56)
- 2 H+ [inside] + FADH2 [inside] + 2 Reducedferredoxin [inside] <=> FAD [inside] + 2 Oxidizedferredoxin [inside] + 2 H2 [outside] (rxn48576)
- Pyruvate + FADH2 => FAD + L-Lactate (rxn48580)
- O2 + FADH2 + 3,5,6-trichloro-2(1H)-pyridinone => H2O + FAD + Cl- + 3,6-dichloropyridine-2,5-dione (rxn49468)
- O2 + FADH2 => FAD + H2O2 (rxn51125)
- FADH2 + 2-trans-nonenoyl-CoA => FAD + Nonanoyl-CoA (rxn51260)
- FADH2 + (2E)-arachidoenoyl-CoA => FAD + Icosanoyl-CoA (rxn51261)
- FADH2 + (2E)-pentadecenoyl-CoA => FAD + pentadecanoyl-CoA (rxn51262)
- FADH2 + (3E)-undec-2-enoyl-CoA => FAD + undecanoyl-CoA (rxn51263)
- FADH2 + (2E,9Z)-hexadecenoyl-CoA => FAD + 16:1-delta9-CoA (rxn51264)
- FADH2 + trans-2-heptadecenoyl-CoA => FAD + heptadecanoyl-CoA (rxn51265)
- FADH2 + (2E,9E)-octadecadienoyl-CoA => FAD + (9E)-octadec-9-enoyl-CoA (rxn51266)
- FADH2 + (2E,9Z)-octadecenoyl-CoA => FAD + Oleoyl-CoA (rxn51267)
- FADH2 + (2E,9Z,12Z)-octadecatrienoyl-CoA => FAD + Linoleoyl-CoA (rxn51268)
- FADH2 + (2E,4Z,7Z,10Z,13Z,16Z,19Z)-docosaheptaenoyl-CoA => FAD + (4Z,7Z,10Z,13Z,16Z,19Z)-Docosahexaenoyl-CoA (rxn51270)
- O2 + FADH2 + (3S)-3-amino-3-(3-chloro-4-hydroxyphenyl)propanoyl-[SgcC2 peptidyl-carrier protein] <=> H2O + FAD + H+ + (3S)-3-amino-3-(3-chloro-4,5-dihydroxyphenyl)propanoyl-[SgcC2 peptidyl-carrier protein] (rxn51406)
- 2 O2 + 2 Cl- + 2 FADH2 + (1H-pyrrole-2-carbonyl)-[peptidyl-carrier protein] <=> 4 H2O + 2 FAD + (4,5-dichloro-1H-pyrrole-2-carbonyl)-[peptidyl-carrier protein] (rxn54083)
- O2 + Cl- + FADH2 + (1H-pyrrole-2-carbonyl)-[peptidyl-carrier protein] <=> 2 H2O + FAD + (5-chloro-1H-pyrrole-2-carbonyl)-[peptidyl-carrier protein] (rxn54084)
- O2 + Cl- + FADH2 + (5-chloro-1H-pyrrole-2-carbonyl)-[peptidyl-carrier protein] <=> 2 H2O + FAD + (4,5-dichloro-1H-pyrrole-2-carbonyl)-[peptidyl-carrier protein] (rxn54085)
- 3 O2 + 3 HBr + 3 FADH2 + (1H-pyrrole-2-carbonyl)-[peptidyl-carrier protein] <=> 6 H2O + 3 FAD + (3,4,5-tribromo-1H-pyrrole-2-carbonyl)-[peptidyl-carrier protein] (rxn54102)
- O2 + HBr + FADH2 + (1H-pyrrole-2-carbonyl)-[peptidyl-carrier protein] <=> 2 H2O + FAD + (5-bromo-1H-pyrrole-2-carbonyl)-[peptidyl-carrier protein] (rxn54103)
- O2 + HBr + FADH2 + (5-bromo-1H-pyrrole-2-carbonyl)-[peptidyl-carrier protein] <=> 2 H2O + FAD + (4,5-dibromo-1H-pyrrole-2-carbonyl)-[peptidyl-carrier protein] (rxn54104)
- O2 + HBr + FADH2 + (4,5-dibromo-1H-pyrrole-2-carbonyl)-[peptidyl-carrier protein] <=> 2 H2O + FAD + (3,4,5-tribromo-1H-pyrrole-2-carbonyl)-[peptidyl-carrier protein] (rxn54105)
- O2 + Gynesine + FADH2 => FAD + (Z)-2-((N-methylformamido)methylene)-5-hydroxybutanolactone (rxn54203)
- FADH2 + Sulfur-Acceptors <=> FAD + 2 H+ + Donor-H2 (rxn54525)
- O2 + Cl- + FADH2 + ilicicolin B => 2 H2O + FAD + ilicicolin A (rxn55393)
- O2 + FADH2 + 3,6-dichloropyridine-2,5-diol => H2O + FAD + H+ + Cl- + 6-chloro-3-hydroxypyridine-2,5-dione (rxn55460)
- O2 + FADH2 + 6-chloropyridine-2,3,5-triol => H2O + FAD + H+ + Cl- + 3,6-dihydroxypyridine-2,5-dione (rxn55461)
- O2 + FADH2 + 2,4,6-Trichlorophenol => H2O + FAD + Cl- + 2,6-dichlorobenzoquinone (rxn55462)
- O2 + FADH2 + 2,6-Dichlorohydroquinone => H2O + FAD + 2 H+ + Cl- + 2-chloro-6-hydroxy-1,4-benzoquinone (rxn55463)
- 2 O2 + H+ + 2 Cl- + Sulochrin + 2 FADH2 => 4 H2O + 2 FAD + dihydrogeodin (rxn55655)
- O2 + H+ + Cl- + FADH2 + 2,4,6-trihydroxyphenylhexan-1-one => 2 H2O + FAD + (3-chloro-2,4,6-trihydroxyphenyl)hexan-1-one (rxn55666)
- O2 + Cl- + FADH2 + (3-chloro-2,4,6-trihydroxyphenyl)hexan-1-one => 2 H2O + FAD + (3,5-dichloro-2,4,6-trihydroxyphenyl)hexan-1-one (rxn55667)
- O2 + H+ + HBr + FADH2 + melleolide F => 2 H2O + FAD + 6'-bromomelleolide F (rxn56253)
- H2O + a 5'-end FAD-phospho-ribonucleoside in mRNA <=> FAD + H+ + a 5'-end phospho-ribonucleoside in mRNA (rxn56328)
- FADH2 + trans-2,3-dehydroadipyl-coA => FAD + Adipyl-CoA (rxn57269)
- O2 + H+ + Cl- + FADH2 + naphthomycin E => 2 H2O + FAD + naphthomycin A (rxn57276)
- cis-Aconitate + FADH2 => FAD + tricarballylate (rxn57859)
- Dihydropteroate + FADH2 => FAD + tetrahydropteroate (rxn57873)
- O2 + H+ + Cl- + FADH2 + (+)-premalbrancheamide => 2 H2O + FAD + (+)-isomalbrancheamide B (rxn58169)
- O2 + H+ + Cl- + FADH2 + pyrrolomycin C => 2 H2O + FAD + pyrrolomycin D (rxn58468)
- O2 + H+ + Cl- + FADH2 + (+)-premalbrancheamide => 2 H2O + FAD + (+)-malbrancheamide B (rxn58602)
- O2 + FADH2 + carbofuran phenol => H2O + FAD + 4-hydroxycarbofuran phenol (rxn58731)
- 2 O2 + H+ + 2 Cl- + 2 FADH2 + 2-(4,5-dichloro-1H-pyrrole-2-carbonyl)phenol => 4 H2O + 2 FAD + pyrrolomycin C (rxn58848)
- O2 + FADH2 + 3,6-dichloropyridine-2,5-diol => H2O + FAD + H+ + Cl- + 3-chloro-6-hydroxypyridine-2,5-dione (rxn58989)
- H+ + FADH2 + 2-chloro-6-hydroxy-1,4-benzoquinone => FAD + 6-Chlorohydroxyquinol (rxn59038)
- FADH2 + ETR-Quinones <=> FAD + ETR-Quinols (rxn59521)
- O2 + H+ + Cl- + FADH2 + ochratoxin B => 2 H2O + FAD + Ochratoxin A (rxn59700)
- O2 + H+ + Cl- + FADH2 + (+)-malbrancheamide B => 2 H2O + FAD + (+)-malbrancheamide (rxn59772)
- 2 O2 + 2 H+ + 2 Cl- + 2 FADH2 + PCP-pyrrole-2-carboxylate <=> 4 H2O + 2 FAD + (4,5-dichloro-1H-pyrrole-2-carbonyl)-[peptidyl-carrier protein] (rxn59870)
- O2 + FADH2 + sulfoquinovose => H2O + FAD + Sulfite + 6-dehydro-D-glucose (rxn59915)
- O2 + FADH2 + carbofuran phenol => H2O + FAD + 3-(2-hydroxy-2-methylpropyl)cyclohexa-3,5-diene-1,2-dione (rxn60049)
- FADH2 + sibiromycin aglycon => FAD + (5E,7S,8R)-8,11,13-trihydroxy-12-methyl-5-propylidene-3,9-diazatricyclo[8.4.0.03,7]tetradeca-1(14),10,12-trien-2-one (rxn60158)
- O2 + H+ + Cl- + FADH2 + Proansamitocin => 2 H2O + FAD + 19-Chloroproansamitocin (rxn60228)
- FADH2 + 2,6-dichlorobenzoquinone => FAD + 2,6-Dichlorohydroquinone (rxn60245)
- FADH2 + crotonobetainyl-CoA => FAD + gamma-butyrobetainyl-CoA (rxn60406)
- O2 + H+ + Cl- + FADH2 + (+)-isomalbrancheamide B => 2 H2O + FAD + (+)-malbrancheamide (rxn60536)
- O2 + FADH2 + 6-chloropyridine-2,3,5-triol => H2O + FAD + H+ + Cl- + 3,6-dihydroxypyridine-2,5-dione (rxn60711)
Consumed in:
- H2O + FAD => AMP + FMN + 2 H+ (rxn00121, EC 3.6.1.18, 3.6.1.9)
- FAD + Sucrose <=> FADH2 + 3-Ketosucrose (rxn00580, EC 1.1.99.13)
- FAD + LACT <=> FADH2 + 3-Ketolactose (rxn01229, EC 1.1.99.13)
- FAD + GLCN <=> 2-Dehydro-D-gluconate + FADH2 (rxn01279, EC 1.1.99.3)
- H2O + FAD + Betaine aldehyde <=> H+ + BET + FADH2 (rxn01869, EC 1.1.99.1)
- FAD + Sorbitol <=> L-Sorbose + FADH2 (rxn02092, EC 1.1.99.21)
- FAD + 2-Hydroxyglutarate <=> 2-Oxoglutarate + FADH2 (rxn02519, EC 1.1.99.2)
- 2 H2O + ATP + NAD + CoA + FAD + Melilotate <=> NADH + PPi + AMP + Acetyl-CoA + 2 H+ + SALC + FADH2 (rxn03826)
- NADPH + O2 + FAD + 3 H+ + Styrene => H2O + NADP + FADH2 + Styrene oxide (rxn06921, EC 1.14.13.-)
- ATP + NAD + CoA + FAD + Melilotate => NADH + PPi + AMP + Acetyl-CoA + H+ + SALC + FADH2 (rxn06930)
- FAD + L-Prolyl-[pcp] <=> H+ + FADH2 + 2-Pyrroline-2-carboxyl-[pcp] (rxn07151)
- FAD <=> AMP + H+ + Riboflavin cyclic-4',5'-phosphate (rxn07452, EC 4.6.1.15)
- H2O + FAD + D-Alanine <=> NH3 + Pyruvate + FADH2 (rxn08291, EC 1.4.99.1)
- NADH + FAD + H+ <=> NAD + FADH2 (rxn08458, EC 1.5.1.37)
- NADPH + FAD + H+ <=> NADP + FADH2 (rxn08459, EC 1.5.1.30, 1.5.1.45)
- FAD + Choline <=> Betaine aldehyde + FADH2 (rxn10062, EC 1.1.99.1)
- 6 H2O + ATP + 6 NAD + 7 CoA + 6 FAD + Myristic acid <=> 6 NADH + PPi + AMP + 7 Acetyl-CoA + 6 H+ + 6 FADH2 (rxn10105)
- 8 H2O + ATP + 8 NAD + 9 CoA + 7 FAD + octadecenoate <=> 8 NADH + PPi + AMP + 9 Acetyl-CoA + 8 H+ + 7 FADH2 (rxn10643)
- 7 H2O + ATP + 7 NAD + 8 CoA + 6 FAD + hexadecenoate <=> 7 NADH + PPi + AMP + 8 Acetyl-CoA + 7 H+ + 6 FADH2 (rxn10663)
- H2O + FAD + 2-Oxoglutarate => CO2 + Succinate + FADH2 (rxn11004)
- FAD + 2-Methylbutyryl-CoA <=> FADH2 + tigyl-CoA (rxn11035)
- FAD + an acyl-CoA(n) <=> FADH2 + a trans-enoyl-CoA(n) (rxn11061)
- ATP + 7 NAD + 7 CoA + 7 FAD + myristic <=> 7 NADH + PPi + AMP + 7 Acetyl-CoA + 7 H+ + 7 FADH2 (rxn11302)
- ATP + 8 NAD + 8 CoA + 8 FAD + Palmitate => 8 NADH + PPi + AMP + 8 Acetyl-CoA + 8 H+ + 8 FADH2 (rxn11305)
- ATP + 9 NAD + 9 CoA + 9 FAD + ocdca => 9 NADH + PPi + AMP + 9 Acetyl-CoA + 9 H+ + 9 FADH2 (rxn11308)
- FAD + H+ + 2-Methylbutyryl-CoA <=> FADH2 + M_2Methyl_but_2_enoyl_CoA (rxn11384)
- FAD + M_Isobutyryl_CoA <=> FADH2 + M_Methylacrylyl_CoA (rxn11390)
- 0.07 NAD + 0.07 NADP + 0.08 CoA + 0.07 FAD + 0.08 Pyridoxal phosphate + 0.08 S-Adenosyl-L-methionine + 0.08 Heme + 0.07 FMN + 0.08 TPP + 0.08 Tetrahydrofolate + 0.08 Siroheme + 0.08 Bactoprenyl diphosphate + 0.08 Q <=> 0.61 generic cofactor molecule (mass) (rxn12214)
- FAD + 3,4-dihydroxyphenylpropionyl-coa <=> H+ + Caffeoyl-CoA + FADH2 (rxn12228)
- FAD + 9-carboxynonanoyl-coa <=> FADH2 + trans-9-carboxynon-2-enoyl-coa (rxn12253)
- FAD + 2 H+ + 7-carboxyheptanoyl-coa <=> FADH2 + trans-7-carboxyhept-2-enoyl-coa (rxn12261)
- FAD + Myristoyl-CoA <=> FADH2 + (2E)-Tetradecenoyl-[acp] (rxn12266)
- FAD + cis-tetradec-4-enoyl-coa <=> FADH2 + trans,cis-tetradec-2,4-enoyl-coa (rxn12270)
- FAD + cis-hexadec-7-enoyl-coa <=> FADH2 + trans,cis-hexadec-2,7-enoyl-coa (rxn12275)
- FAD + cis-octadec-9-enoyl-coa <=> FADH2 + trans,cis-octadec-2,9-enoyl-coa (rxn12281)
- FAD + Pentanoyl-CoA <=> FADH2 + trans-pent-2-enoyl-coa (rxn12286)
- 0.07 NAD + 0.07 NADP + 0.08 CoA + 0.07 FAD + 0.08 Pyridoxal phosphate + 0.08 S-Adenosyl-L-methionine + 0.08 Heme + 0.07 FMN + 0.08 TPP + 0.08 Tetrahydrofolate + 0.08 Siroheme + 0.08 Bactoprenyl diphosphate + 0.08 Ubiquinone-8 <=> 0.61 generic cofactor molecule (mass) (rxn12496)
- H2O + FAD + Dimethylglycine <=> Formaldehyde + Sarcosine + FADH2 (rxn12739, EC 1.5.99.2)
- FAD [inside] + GLCN [outside] <=> 2-Dehydro-D-gluconate [outside] + FADH2 [inside] (rxn12740)
- 7 H2O + ATP + 7 NAD + 8 CoA + 7 FAD + heptadecanoate (C17:0) <=> 7 NADH + PPi + AMP + 7 Acetyl-CoA + 7 H+ + Propionyl-CoA + 7 FADH2 (rxn13472)
- FAD + L-Aspartate + Glycerone-phosphate => 2 H2O + Phosphate + H+ + FADH2 + Quinolinate (rxn13812)
- FAD + GLCN <=> FADH2 + 2-Keto-D-gluconic acid (rxn14117)
- FAD + 2 H+ + 2 e- <=> FADH2 (rxn20770)
- FAD + (S)-Scoulerine <=> 2 H+ + FADH2 + dehydroscoulerine (rxn21195, EC 1.21.3.-)
- FAD + L-Tryptophan + H+ + Cl- <=> FADH2 + 5-chloro-L-tryptophan (rxn21402, EC 1.3.98.-)
- FAD + 4 H+ + 2-Methylbutyryl-CoA <=> FADH2 + tiglyl-CoA (rxn27498, EC 1.3.99.12)
- FAD + ACYL-COA + Saturated-Fatty-Acyl-CoA <=> FADH2 + D2-ENOYL-COA (rxn27676, EC 1.3.99.3)
- 5 H2O + ATP + 5 NAD + 6 CoA + 5 FAD + ddca <=> 5 NADH + PPi + AMP + 6 Acetyl-CoA + 5 H+ + 5 FADH2 (rxn30478)
- 5 H2O + ATP + 5 NAD + 6 CoA + 5 FAD + Tridecanoate <=> 5 NADH + PPi + AMP + 5 Acetyl-CoA + 5 H+ + Propionyl-CoA + 5 FADH2 (rxn30479)
- FAD + DL-Glyceryl 1-phosphate <=> Glycerone-phosphate + FADH2 (rxn30880)
- FAD + 5alpha-Cholesta-7,24-dien-3beta-ol <=> FADH2 + 7-Dehydrodesmosterol (rxn34597)
- H2O + FAD + CO <=> CO2 + H+ + FADH2 (rxn35273)
- FAD + DPR <=> FADH2 + DPX (rxn40012, EC 1.1.98.3)
- FAD + [Protein]-L-threonine <=> AMP + H+ + [Protein]-FMN-L-Threonine (rxn40363, EC 2.7.1.180)
- H2O + FAD + 2-hydroxy-3-oxopropanoyl-ACP <=> H+ + FADH2 + Hydroxymalonyl-ACP (rxn41821, EC 1.2.98.-)
- H2O + FAD + 2-aminomalonyl-semialdehyde-PCP <=> FADH2 + Aminomalonyl-PCP (rxn42195)
- FAD + (3E,5E,7E,10R,12R,13E,16R,17R,18S,22S)-22-ethyl-10,12,16,18-tetrahydroxy-17-methyl-1-oxacyclodocosa-3,5,7,13-tetraen-2-one <=> FADH2 + (3E,5E,7E,10R,12R,13E,17R,18S,22S)-22-ethyl-10,12,18-trihydroxy-17-methyl-1-oxacyclodocosa-3,5,7,13-tetraene-2,16-dione (rxn43342)
- FAD + 2-HYDROXYGLUTARIC_ACID <=> 2-Oxoglutarate + FADH2 (rxn43543)
- FAD + H+ + 1'-carboxy-chondrochloren B <=> CO2 + FADH2 + chondrochloren B (rxn44320, EC 4.1.1.M3)
- H2O + FAD + Aldehydes <=> FADH2 + Carboxylates (rxn44740, EC 1.2.99.7)
- H2O + FAD + tRNA-containing-5-CarbMeAminome-2-ThioU <=> Glyoxalate + FADH2 + tRNA-Containing-5AminoMe-2-ThioUrdines (rxn45972)
- FAD + H+ + 1'-carboxy-chondrochloren A <=> CO2 + FADH2 + chondrochloren A (rxn46432)
- FAD + H+ + Decanoyl-ACP <=> FADH2 + 23-dehydro-decanoyl-HmqF-Proteins (rxn46737)
- FAD + (1S,2Z)-5-amino-1-(3-{3-[(1E)-prop-1-en-1-yl]oxiran-2-yl}oxiran-2-yl)pent-2-en-1-ol <=> FADH2 + 2-(3-{3-[(1E)-prop-1-en-1-yl]oxiran-2-yl}oxiran-2-yl)-5,6-dihydro-1H-pyridin-2-ol (rxn47057)
- H2O + FAD + (2S,3R)-4-(2-aminophenyl)-2-amino-3-hydroxy-4-oxobutanoate <=> 2 H+ + FADH2 + (2S,3R)-2-[(2-aminophenyl)amino]-3-carboxy-3-hydroxypropanoate (rxn47935, EC 2.6.99.-)
- FAD + Proteins-L-Threonines <=> AMP + H+ + Protein-flavinated-threonines (rxn48468, EC 2.7.1.180)
- FAD + L-threonyl-[protein] <=> AMP + H+ + FMN-L-threonyl-[protein] (rxn50553)
- FAD + a 2,3-saturated acyl-CoA <=> FADH2 + a (2E)-enoyl-CoA (rxn51965)
- NADH + O2 + FAD + H+ => NAD + FADH2-C4alpha-hydroperoxide (rxn54506)
- NADPH + O2 + FAD + H+ => NADP + FADH2-C4alpha-hydroperoxide (rxn54526)
- 2 FAD + 2 H+ + 2 Cl- + (+)-premalbrancheamide <=> 2 FADH2 + (+)-malbrancheamide (rxn55233)
- FAD + H+ + Cl- + (+)-premalbrancheamide <=> FADH2 + (+)-malbrancheamide B (rxn55236)
- FAD + H+ + Cl- + (+)-premalbrancheamide <=> FADH2 + (+)-isomalbrancheamide B (rxn55237)
- FAD + H+ + Cl- + (+)-malbrancheamide B <=> FADH2 + (+)-malbrancheamide (rxn55238)
- FAD + H+ + Cl- + (+)-isomalbrancheamide B <=> FADH2 + (+)-malbrancheamide (rxn55239)
- FAD + H+ + HBr + (+)-premalbrancheamide <=> FADH2 + (+)-malbrancheamide C (rxn55242)
- FAD + H+ + HBr + (+)-premalbrancheamide <=> FADH2 + (+)-isomalbrancheamide C (rxn55314)
- FAD + H+ + HBr + (+)-malbrancheamide B <=> FADH2 + (+)-malbrancheamide D (rxn55315)
- FAD + H+ + HBr + (+)-isomalbrancheamide B <=> FADH2 + (+)-isomalbrancheamide D (rxn55316)
- FAD + H+ + 3,6-dichloropyridine-2,5-diol <=> FADH2 + 3,6-dichloropyridine-2,5-dione (rxn57142)
- H2O + FAD + L-3-oxoalanyl-[L-seryl-carrier protein ClbE] <=> FADH2 + aminomalonyl-[L-seryl-carrier protein ClbE] (rxn57980)
- FAD [inside] + 3 H+ [inside] + 2 e- [outside] <=> FADH2 [inside] (rxn59167)
- FAD + Protein-Histidines <=> H+ + a [protein]-L-histidine-FADH2 (rxn59489)